EC 2.7.8.B11: cardiolipin synthase C (BRENDA)
BRENDA pathways: cardiolipin biosynthesis
MetaCyc pathways: cardiolipin biosynthesis III

Protein:
- Escherichia coli [Kusaka 2016]
- clsC (P75919) (cardiolipin synthase C); Escherichia coli [Tan 2012]

Natural substrates and products:
- the enzyme homologue ClsC1 (YmdC) uses both phosphatidylethanolamine and phoshatidylglycerol as substrates for cardiolipin synthesis with the assistance of YmdB (ClsC2), the product of a neighboring gene. Enzyme homologue ClsB may also use some phospholipid other than phosphatidylglycerol; Escherichia coli [Kusaka 2016]
- a phosphatidylglycerol + a phosphatidylethanolamine -> a cardiolipin + ethanolamine; Escherichia coli [Kusaka 2016]

Substrates and products:
- 1-(1-heptadecanoyl-2-((9Z)-tetradec-9-enoyl)-sn-glycero-3-phospho)-sn-glycerol + 1-dodecanoyl-2-tridecanoyl-sn-glycero-3-phosphoethanolamine -> 1-(1-heptadecanoyl-2-((9Z)-tetradec-9-enoyl)-sn-glycero-3-phospho)-3-(1-dodecanoyl-2-tridecanoyl-sn-glycero-3-phospho)glycerol + ethanolamine (synthetic phosphatidylglycerol (17:0/14:1) and synthetic phosphatidylethanolamine (12:0/13:0). Reaction is catalyzed by the two-component complex YmdB-ClsC. Escherichia coli has three cardiolipin synthases. Cardiolipin synthase A encoded by clsA, cardiolipin synthase B encoded by clsB and cardiolipin synthase C, encoded by clsC. Deletion of all three genes (DELTAclsABC) results in a complete lack of cardiolipin. Restoration of nearwild-type levels of cardiolipin production in the stationary phase by expression of clsC in the triple mutant requires the coexpression from the same operon of the preceding gene ymdB. The mode of cardiolipin biosynthesis by the combined YmdB-ClsC follows neither the eukaryotic nor prokaryotic pathway but involves the transfer of a phosphatidyl moiety from phosphatidylethanolamine to the terminal free hydroxyl of phosphatidylglycerol to form cardiolipin); Escherichia coli [Tan 2012]

Function:
- malfunction (Escherichia coli has three cardiolipin synthases. Cardiolipin synthase A encoded by clsA, cardiolipin synthase B encoded by clsB and cardiolipin synthase C, encoded by clsC. Triple deletions of clsA, clsB, and clsC results in the complete depletion of cardiolipin synthase activity in Escherichia coli cells. The double mutant DELTAclsAB mutant still makes cardiolipin in the stationary phase); Escherichia coli [Tan 2012]
- physiological function (Escherichia coli has three cardiolipin synthases. All cardiolipin synthases contribute cardiolipin the stationary phase. Only cardiolipin synthase A makes detectible cardiolipin in low-osmolarity medium during logarithmic growth and contributes the majority of cardiolipin in high-osmolarity medium); Escherichia coli [Tan 2012]

Variants:
- Escherichia coli has three cardiolipin synthases. Cardiolipin synthase A encoded by clsA, cardiolipin synthase B encoded by clsB and cardiolipin synthase C, encoded by clsC. Deletion of all three genes (DELTAclsABC) results in a complete lack of cardiolipin. Restoration of nearwild-type levels of cardiolipin production in the stationary phase by expression of clsC in the triple mutant requires the coexpression from the same operon of the preceding gene ymdB. The mode of cardiolipin biosynthesis by the combined YmdB-ClsC follows neither the eukaryotic nor prokaryotic pathway but involves the transfer of a phosphatidyl moiety from PE to the terminal free hydroxyl of PG to form cardiolipin; Escherichia coli [Tan 2012]

Subunits:
- reaction is catalyzed by the two-component complex YmdB-ClsC; Escherichia coli [Tan 2012]

Names used:
- cardiolipin synthase; Escherichia coli [Kusaka 2016]
- clsC; Escherichia coli [Tan 2012]
- ClsC1; Escherichia coli [Kusaka 2016]
- YmdC; Escherichia coli [Kusaka 2016]

References:
[Tan 2012] Tan, B.K.; Bogdanov, M.; Zhao, J.; Dowhan, W.; Raetz, C.R.; Guan, Z. Discovery of a cardiolipin synthase utilizing phosphatidylethanolamine and phosphatidylglycerol as substrates (2012), Proc. Natl. Acad. Sci. USA, 109, 16504-16509.
[Kusaka 2016] Kusaka, J.; Shuto, S.; Imai, Y.; Ishikawa, K.; Saito, T.; Natori, K.; Matsuoka, S.; Hara, H.; Matsumoto, K. Septal localization by membrane targeting sequences and a conserved sequence essential for activity at the COOH-terminus of Bacillus subtilis cardiolipin synthase (2016), Res. Microbiol., 167, 202-214.